Regulated operon: yjfA
Organism: Bacillus subtilis 168
Source: DBTBS 4.1

Genes
Genes Synonyms Direction Genome position Function COG ID
yjfA
- 1282571..1283044

 

Operon evidence: Genome analysis; downstream gene is on the opposite strand
Reference: Kuwana R, et al. (2002)

Promoters

Binding factor Regulation Location Absolute position Binding seq.(cis-element) Experimental evidence
SigE Promoter ND ND ND Kuwana R, et al. (2002): SDS-PAGE, RG

Terminator

Terminator sequence Absolute position Position from stop codon Free energy [kcal/mol] Downstream of
TATTAAATAGAAAAAAGGCTGTCCGTACGGACAGCCTTTTCTAATTTATTT
                >>>>>>>>    <<<<<<<<
1282541..1282560
11..30
-17.3
yjfA
